Hypoacetylaspartia
Source: PathBank, through Pathway Commons. Organism: Homo sapiens.
The pairs below are inferred automatically from reactions and complexes. Any citations are for those, not for the pair itself.

Relations between its molecules:
- ABAT catalyses a step that precedes the step catalysed by ASNS.
- ADSL catalyses a step that precedes the step catalysed by ADSS1, ADSS2, ASNS, DARS1, NARS1.
- ADSS1 catalyses a step that precedes the step catalysed by ADSL [PMID 1592113, 8366112, 10958654, 15786719, 16973378]; ASNS, ASPA, ASRGL1, ASS1, CAD, DARS1, GAD1.
- ADSS2 catalyses a step that precedes the step catalysed by ADSL [PMID 1302001, 1592113, 2004782, 2004783, 8366112, 10958654 and 2 more]; ASNS, ASPA, ASRGL1, ASS1, CAD, DARS1, GAD1.
- ASL catalyses a step that precedes the step catalysed by ADSL.
- ASNS catalyses a step that precedes the step catalysed by ABAT [PMID 2564390]; ADSL, ADSS1, ADSS2, ASPA, ASS1, CAD; ASRGL1 [PMID 2564390, 19839645]; DARS1 [PMID 2564390, 8188258]; GAD1 [PMID 1924293, 2564390, 2886907, 8088791, 10673368, 14691540 and 2 more]; NARS1 [PMID 2564390, 9421509].
- ASPA catalyses a step that precedes the step catalysed by ADSS1 [PMID 1592113, 15786719, 16669630, 17027983, 17194761, 18280251]; ADSS2 [PMID 1592113, 2004783, 15786719, 16669630, 17027983, 17194761 and 1 more]; ASNS [PMID 2564390, 16669630, 17027983, 17194761, 18280251]; ASRGL1, GAD1; ASS1 [PMID 518841, 6766737, 16669630, 17027983, 17194761, 17496144 and 4 more]; CAD [PMID 19472, 2995985, 4684686, 8619816, 16669630, 17027983 and 2 more]; DARS1 [PMID 8449960, 16669630, 17027983, 17194761, 18280251].
- ASRGL1 catalyses a step that precedes the step catalysed by ADSS1 [PMID 1592113, 15786719, 19839645, 22861376, 22891768, 24768817]; ADSS2 [PMID 1592113, 2004783, 15786719, 19839645, 22861376, 22891768 and 1 more]; ASNS [PMID 2564390, 19839645, 22861376, 22891768, 24768817]; ASPA, GAD1, IL4I1, NARS1; ASS1 [PMID 518841, 6766737, 17496144, 18263583, 18323623, 19006241 and 4 more]; CAD [PMID 19472, 2995985, 4684686, 8619816, 19839645, 22861376 and 2 more]; DARS1 [PMID 8449960, 19839645, 22861376, 22891768, 24768817].
- ASS1 catalyses a step that precedes the step catalysed by ADSL, ASNS, DARS1, NARS1; ASL [PMID 518841, 2263616, 6766737, 6784763, 9256435, 17496144 and 3 more].
- CAD catalyses a step that precedes the step catalysed by ADSS1, ASPA, ASRGL1, ASS1; ADSS2 [PMID 1592113, 2565865, 8619816]; ASNS [PMID 2564390, 2565865, 2886907, 8619816]; DARS1 [PMID 4684686, 8188258, 8619816]; GAD1 [PMID 19472, 1924293, 2565865, 4684686, 8088791, 8619816 and 4 more].
- DARS1 catalyses a step that precedes the step catalysed by ADSL, ADSS1, ADSS2, ASNS, ASPA, ASRGL1, ASS1, CAD, GAD1, NARS1.
- NARS1 catalyses a step that precedes the step catalysed by ADSL, ASNS, ASRGL1, DARS1.
- acetic acid is consumed under control of ASPA.
- (N(omega)-L-arginino)succinic acid is consumed under control of ASL.
- Each of N-carbamoyl-L-aspartic acid, carbamoyl phosphate is consumed under control of CAD.
- N(6)-(1,2-dicarboxyethyl)-AMP is consumed under control of ADSL, ADSS1, ADSS2.
- L-glutamic acid is consumed under control of ASNS.
- adenosine 5'-monophosphate is consumed under control of ADSL, ASNS, DARS1, NARS1.
- Each of ammonia, hydrogen peroxide, oxaloacetic acid is consumed under control of DDO, IL4I1.
- L-citrulline is consumed under control of ASS1.
- beta-alanine is consumed under control of ABAT [PMID 15304357].
- L-aspartic acid is consumed under control of ADSS1, ADSS2, ASNS, ASPA, ASS1, CAD, DARS1, GAD1, IL4I1.
- L-asparagine is consumed under control of ASNS, NARS1; ASRGL1 [PMID 11984834].
- IMP is consumed under control of ADSS1, ADSS2.
- D-aspartic acid is consumed under control of DDO [PMID 1601857, 9163533, 9820813, 20603179, 25747990].
- fumaric acid is consumed under control of ADSL.
- L-glutamine is consumed under control of ASNS [PMID 2564390, 2886907].
- N-acetyl-L-aspartic acid is consumed under control of ASPA [PMID 16669630, 17027983, 17194761].
- 2-oxoglutaric acid is consumed under control of ABAT.
- acetic acid is used to produce N-acetyl-L-aspartic acid.
- (N(omega)-L-arginino)succinic acid is used to produce L-arginine, fumaric acid.
- N-carbamoyl-L-aspartic acid is used to produce L-aspartic acid, carbamoyl phosphate.
- N(6)-(1,2-dicarboxyethyl)-AMP is used to produce IMP, L-aspartic acid, adenosine 5'-monophosphate, fumaric acid.
- L-glutamic acid is used to produce ATP, L-aspartic acid, L-glutamine.
- adenosine 5'-monophosphate is used to produce ATP, L-asparagine, L-aspartic acid, L-glutamine, N(6)-(1,2-dicarboxyethyl)-AMP.
- Each of ammonia, hydrogen peroxide, oxaloacetic acid is used to produce D-aspartic acid, L-aspartic acid.
- L-citrulline is used to produce (N(omega)-L-arginino)succinic acid, adenosine 5'-monophosphate.
- Each of beta-alanine, 2-oxoglutaric acid is used to produce 3-oxopropanoic acid, L-glutamic acid.
- L-aspartic acid is used to produce (N(omega)-L-arginino)succinic acid, L-asparagine, L-glutamic acid, N(6)-(1,2-dicarboxyethyl)-AMP, N-acetyl-L-aspartic acid, N-carbamoyl-L-aspartic acid, adenosine 5'-monophosphate, ammonia, beta-alanine, hydrogen peroxide, oxaloacetic acid.
- L-asparagine is used to produce ATP, L-aspartic acid, L-glutamine, ammonia; adenosine 5'-monophosphate [PMID 911815, 1874447, 1998498, 2176490, 2785919, 3170595 and 23 more].
- Each of IMP, fumaric acid is used to produce N(6)-(1,2-dicarboxyethyl)-AMP.
- D-aspartic acid is used to produce ammonia, oxaloacetic acid; hydrogen peroxide [PMID 1601857, 9163533, 9820813, 20603179, 25747990].
- carbamoyl phosphate is used to produce N-carbamoyl-L-aspartic acid.
- L-glutamine is used to produce L-glutamic acid; adenosine 5'-monophosphate [PMID 911815, 1874447, 1998498, 2176490, 2564390, 2785919 and 25 more]; L-asparagine [PMID 2564390, 2886907].
- N-acetyl-L-aspartic acid is used to produce acetic acid [PMID 16669630, 17027983, 17194761]; L-aspartic acid.
- ABAT controls production of 3-oxopropanoic acid, L-glutamic acid.
- ADSL controls production of N(6)-(1,2-dicarboxyethyl)-AMP, fumaric acid; adenosine 5'-monophosphate [PMID 1302001, 2004782].
- Each of ADSS1, ADSS2 controls production of IMP, L-aspartic acid, N(6)-(1,2-dicarboxyethyl)-AMP.
- ASL controls production of L-arginine, fumaric acid.
- ASNS controls production of L-aspartic acid, L-glutamic acid, L-glutamine; L-asparagine, adenosine 5'-monophosphate [PMID 2564390, 2886907].
- ASPA controls production of acetic acid [PMID 16669630, 17027983, 17194761]; L-aspartic acid, N-acetyl-L-aspartic acid.
- ASRGL1 controls production of L-aspartic acid, ammonia.
- ASS1 controls production of (N(omega)-L-arginino)succinic acid, adenosine 5'-monophosphate.
- CAD controls production of L-aspartic acid, N-carbamoyl-L-aspartic acid, carbamoyl phosphate.
- DARS1 controls production of L-aspartic acid, adenosine 5'-monophosphate.
- DDO controls production of D-aspartic acid, ammonia, oxaloacetic acid; hydrogen peroxide [PMID 1601857, 9163533, 9820813, 20603179, 25747990].
- GAD1 controls production of beta-alanine.
- IL4I1 controls production of ammonia, hydrogen peroxide [PMID 17356132]; L-aspartic acid, oxaloacetic acid.
- NARS1 controls production of L-asparagine, adenosine 5'-monophosphate.
- Each of acetic acid, L-citrulline reacts with L-aspartic acid.
- Each of N-carbamoyl-L-aspartic acid, N(6)-(1,2-dicarboxyethyl)-AMP reacts with phosphate(3-).
- L-glutamic acid reacts with L-asparagine, adenosine 5'-monophosphate, diphosphate(4-).
- adenosine 5'-monophosphate reacts with L-asparagine, diphosphate(4-), fumaric acid.
- ammonia reacts with hydrogen peroxide, oxaloacetic acid.
- hydrogen peroxide reacts with oxaloacetic acid.
- beta-alanine reacts with 2-oxoglutaric acid.
- L-aspartic acid reacts with IMP, L-glutamine, carbamoyl phosphate.
- L-asparagine reacts with diphosphate(4-).

Genes (15): ABAT, ADSL, ADSS1, ADSS2, ASL, ASNS, ASPA, ASRGL1, ASS1, CAD, DARS1, DDO, GAD1, IL4I1, NARS1
Small molecules (25): (N(omega)-L-arginino)succinic acid; 2-oxoglutaric acid; 3-oxopropanoic acid; ATP; D-aspartic acid; IMP; L-arginine; L-asparagine; L-aspartic acid; L-citrulline; L-glutamic acid; L-glutamine; N(6)-(1,2-dicarboxyethyl)-AMP; N-acetyl-L-aspartic acid; N-carbamoyl-L-aspartic acid; acetic acid; adenosine 5'-monophosphate; ammonia; beta-alanine; carbamoyl phosphate; diphosphate(4-); fumaric acid; hydrogen peroxide; oxaloacetic acid; phosphate(3-)